Regulon: fliA regulon
Organism: Pseudomonas aeruginosa PAO1
Source: Abasy Atlas
Regulator gene: PA1455, flagellar biosynthesis sigma factor FliA

Activated targets (279):
- PA4955, hypothetical protein: weak evidence
- PA1096, hypothetical protein: weak evidence
- PA2870, hypothetical protein: weak evidence
- pilP (PA5041), type 4 fimbrial biogenesis protein PilP: weak evidence
- plcN (PA3319), non-hemolytic phospholipase C: weak evidence
- PA1346, hypothetical protein: weak evidence
- PA3522, resistance-nodulation-cell division (RND) efflux transporter: weak evidence
- PA3526, hypothetical protein: weak evidence
- PA1093, hypothetical protein: weak evidence
- PA4633, chemotaxis transducer: weak evidence
- PA1220, hypothetical protein: weak evidence
- PA1221, hypothetical protein: weak evidence
- pilO (PA5042), type 4 fimbrial biogenesis protein PilO: weak evidence
- pilN (PA5043), type 4 fimbrial biogenesis protein PilN: weak evidence
- PA1740, hypothetical protein: weak evidence
- PA1509, hypothetical protein: weak evidence
- cheB2 (PA0173), chemotaxis-specific methylesterase: weak evidence
- PA0980: weak evidence
- PA2033, hypothetical protein: weak evidence
- PA2034, hypothetical protein: weak evidence
- PA2567, hypothetical protein: weak evidence
- PA2036, hypothetical protein: weak evidence
- PA2037, hypothetical protein: weak evidence
- czcB (PA2521), resistance-nodulation-cell division (RND) divalent metal cation efflux membrane fusion protein CzcB: weak evidence
- PA4467, hypothetical protein: weak evidence
- rtcB (PA4583), hypothetical protein: weak evidence
- ctpH (PA2561), chemotaxis transducer: weak evidence
- PA1420, hypothetical protein: weak evidence
- bdlA (PA1423), protein BdlA: weak evidence
- PA2310, hypothetical protein: weak evidence
- PA2867, chemotaxis transducer: weak evidence
- oprN (PA2495), Multidrug efflux outer membrane protein OprN: weak evidence
- PA5037, hypothetical protein: weak evidence
- PA2869, hypothetical protein: weak evidence
- PA2868, hypothetical protein: weak evidence
- alg44 (PA3542), alginate biosynthesis protein Alg44: weak evidence
- PA3352, hypothetical protein: weak evidence
- PA3353, hypothetical protein: weak evidence
- PA5017, hypothetical protein: weak evidence
- mexF (PA2494), resistance-nodulation-cell division (RND) multidrug efflux transporter MexF: weak evidence
- PA1232, hypothetical protein: weak evidence
- mexD (PA4598), resistance-nodulation-cell division (RND) multidrug efflux transporter MexD: weak evidence
- mexE (PA2493), resistance-nodulation-cell division (RND) multidrug efflux membrane fusion protein MexE: weak evidence
- ssuB1 (PA3442), aliphatic sulfonates transport ATP-binding subunit: weak evidence
- PA1538, flavin-containing monooxygenase: weak evidence
- hemH (PA4655), ferrochelatase: weak evidence
- aer (PA1561), aerotaxis receptor Aer: weak evidence
- PA3590, 3-hydroxyacyl-CoA dehydrogenase: weak evidence
- PA3592, hypothetical protein: weak evidence
- dnaE2 (PA0669), DNA polymerase subunit alpha: weak evidence
- PA2571, two-component sensor: weak evidence
- adcA (PA4843), two-component response regulator: weak evidence
- PA3599, transcriptional regulator: weak evidence
- PA1537, Baeyer-Villiger monooxygenase: weak evidence
- PA2348, hypothetical protein: weak evidence
- PA0259, hypothetical protein: weak evidence
- cyaA (PA5272), adenylate cyclase: weak evidence
- PA1738, transcriptional regulator: weak evidence
- PA4656, hypothetical protein: weak evidence
- PA4014, hypothetical protein: weak evidence
- PA0179, two-component response regulator: weak evidence
- PA4012, hypothetical protein: weak evidence
- PA4013, hypothetical protein: weak evidence
- PA2697, hypothetical protein: weak evidence
- cobA (PA1778), uroporphyrin-III C-methyltransferase: weak evidence
- PA3349, chemotaxis protein: weak evidence
- tolB (PA0972), translocation protein TolB: weak evidence
- tolA (PA0971), TolA protein: weak evidence
- PA5284, hypothetical protein: weak evidence
- alg8 (PA3541), alginate biosynthesis protein Alg8: weak evidence
- PA2077, hypothetical protein: weak evidence
- xcpQ (PA3105), general secretion pathway protein D: weak evidence
- xcpP (PA3104), secretion protein XcpP: weak evidence
- pilM (PA5044), type 4 fimbrial biogenesis protein PilM: weak evidence
- PA1244, hypothetical protein: weak evidence
- xenB (PA4356), xenobiotic reductase: weak evidence
- cheD (PA0174), hypothetical protein: weak evidence
- PA0691, hypothetical protein: weak evidence
- PA2215, hypothetical protein: weak evidence
- PA2216, hypothetical protein: weak evidence
- PA2217, aldehyde dehydrogenase: weak evidence
- PA1646, chemotaxis transducer: weak evidence
- algX (PA3546), alginate biosynthesis protein AlgX: weak evidence
- PA0178, two-component sensor: weak evidence
- PA4861, ABC transporter ATP-binding protein: weak evidence
- PA1214, hypothetical protein: weak evidence
- PA0177, purine-binding chemotaxis protein: weak evidence
- PA2880, hypothetical protein: weak evidence
- PA5273, hypothetical protein: weak evidence
- algK (PA3543), alginate biosynthetic protein AlgK: weak evidence
- PA3379, carbon-phosphorus lyase complex subunit: weak evidence
- algL (PA3547), poly(beta-D-mannuronate) lyase: weak evidence
- sodA (PA4468), superoxide dismutase: weak evidence
- PA1131, major facilitator superfamily transporter: weak evidence
- cheB1 (PA1459), chemotaxis-specific methylesterase: weak evidence
- PA3377, hypothetical protein: weak evidence
- algF (PA3550), alginate o-acetyltransferase AlgF: weak evidence
- algG (PA3545), alginate-c5-mannuronan-epimerase AlgG: weak evidence
- algE (PA3544), Alginate production outer membrane protein AlgE: weak evidence
- PA1088, hypothetical protein: weak evidence
- pcaH (PA0153), protocatechuate 3,4-dioxygenase subunit beta: weak evidence
- fliH (PA1103), flagellar assembly protein H: weak evidence
- PA5072, chemotaxis transducer: weak evidence
- PA1254, dihydrodipicolinate synthetase: weak evidence
- PA2410, hypothetical protein: weak evidence
- pcaG (PA0154), protocatechuate 3,4-dioxygenase subunit alpha: weak evidence
- PA5376, ABC transporter ATP-binding protein: weak evidence
- PA1253, semialdehyde dehydrogenase: weak evidence
- PA2164, glycosyl hydrolase: weak evidence
- PA2162, malto-oligosyltrehalose synthase: weak evidence
- PA2163, 4-alpha-glucanotransferase: weak evidence
- cupA4 (PA2131), fimbrial subunit CupA4: weak evidence
- PA2161, hypothetical protein: weak evidence
- argG (PA3525), argininosuccinate synthase: weak evidence
- pvdF (PA2396), pyoverdine synthetase F: weak evidence
- pvdD (PA2399), pyoverdine synthetase D: weak evidence
- glgA (PA2165), glycogen synthase: weak evidence
- rcpA (PA4304), protein RcpA: weak evidence
- czcC (PA2522), outer membrane protein CzcC: weak evidence
- rcpC (PA4305), RcpC protein: weak evidence
- PA1216, hypothetical protein: weak evidence
- pvdJ (PA2400), protein PvdJ: weak evidence
- glgB (PA2153), glycogen branching protein: weak evidence
- PA3443, ABC transporter permease: weak evidence
- PA0451, hypothetical protein: weak evidence
- PA0452, hypothetical protein: weak evidence
- PA0699, PpiC-type peptidyl-prolyl cis-trans isomerase: weak evidence
- PA1545, hypothetical protein: weak evidence
- gbuA (PA1421), guanidinobutyrase: weak evidence
- aer2 (PA0176), aerotaxis transducer Aer2: weak evidence
- PA3375, ABC transporter ATP-binding protein: weak evidence
- PA3936, taurine ABC transporter permease: weak evidence
- mucB (PA0764), negative regulator for alginate biosynthesis MucB: weak evidence
- PA0690, hypothetical protein: weak evidence
- morA (PA4601), motility regulator: weak evidence
- PA2409, ABC transporter permease: weak evidence
- PA2408, ABC transporter ATP-binding protein: weak evidence
- pilQ (PA5040), type 4 fimbrial biogenesis outer membrane protein PilQ: weak evidence
- algA (PA3551), phosphomannose isomerase / guanosine 5'-diphospho-D-mannose pyrophosphorylase: weak evidence
- PA1219, hypothetical protein: weak evidence
- tadZ (PA4303), protein TadZ: weak evidence
- PA2403, hypothetical protein: weak evidence
- PA2402, peptide synthase: weak evidence
- PA2672, type II secretion system protein: weak evidence
- PA2673, type II secretion system protein: weak evidence
- PA2407, adhesion protein: weak evidence
- PA2406, hypothetical protein: weak evidence
- PA1467, hypothetical protein: weak evidence
- pykF (PA1498), pyruvate kinase: weak evidence
- PA1465, hypothetical protein: weak evidence
- PA1462, plasmid partitioning protein: weak evidence
- PA0818, hypothetical protein: weak evidence
- tadG (PA4297), protein TadG: weak evidence
- PA5137, hypothetical protein: weak evidence
- tadA (PA4302), hypothetical protein: weak evidence
- cttP (PA0180), chemotactic transducer for trichloroethylene CttP: weak evidence
- tadC (PA4300), protein TadC: weak evidence
- PA3516, adenylosuccinate lyase: weak evidence
- PA1181, sensor protein: weak evidence
- PA2405, hypothetical protein: weak evidence
- PA2935, hypothetical protein: weak evidence
- rhlC (PA1130), rhamnosyltransferase 2: weak evidence
- PA4355, major facilitator superfamily transporter: weak evidence
- PA4354, hypothetical protein: weak evidence
- PA1835, hypothetical protein: weak evidence
- PA0727, hypothetical protein: weak evidence
- PA2404, hypothetical protein: weak evidence
- PA0720, helix destabilizing protein of bacteriophage Pf1: weak evidence
- msrA (PA5018), peptide methionine sulfoxide reductase: weak evidence
- PA0886, C4-dicarboxylate transporter: weak evidence
- PA0885, C4-dicarboxylate transporter: weak evidence
- PA0884, C4-dicarboxylate-binding protein: weak evidence
- fliI (PA1104), flagellum-specific ATP synthase: weak evidence
- PA0882, hypothetical protein: weak evidence
- fliJ (PA1105), flagellar biosynthesis chaperone: weak evidence
- fliE (PA1100), flagellar hook-basal body protein FliE: weak evidence
- fliD (PA1094), flagellar capping protein FliD: weak evidence
- fliG (PA1102), flagellar motor switch protein G: weak evidence
- fliF (PA1101), flagellar MS-ring protein: weak evidence
- PA0684, type II secretion system protein: weak evidence
- fliC (PA1092), flagellin type B: strong evidence
- PA0444, allantoate amidohydrolase: weak evidence
- PA2535, oxidoreductase: weak evidence
- PA5217, iron ABC transporter substrate-binding protein: weak evidence
- PA5216, iron ABC transporter substrate-binding protein: weak evidence
- PA2669, hypothetical protein: weak evidence
- PA1023, short-chain dehydrogenase: weak evidence
- PA4182, hypothetical protein: weak evidence
- PA1679, hypothetical protein: weak evidence
- phnX (PA1311), phosphonoacetaldehyde hydrolase: weak evidence
- PA5218, transcriptional regulator: weak evidence
- PA1028, oxidoreductase: weak evidence
- PA1474, hypothetical protein: weak evidence
- PA2788, chemotaxis transducer: weak evidence
- PA4325, hypothetical protein: weak evidence
- ibpA (PA3126), heat-shock protein IbpA: weak evidence
- fumC1 (PA4470), fumarate hydratase: weak evidence
- PA1473, hypothetical protein: weak evidence
- PA5285, hypothetical protein: weak evidence
- tadB (PA4301), protein TadB: weak evidence
- PA1419, transporter: weak evidence
- PA2308, ABC transporter ATP-binding protein: weak evidence
- PA2309, hypothetical protein: weak evidence
- pctC (PA4307), chemotactic transducer PctC: weak evidence
- pctB (PA4310), chemotactic transducer PctB: weak evidence
- pctA (PA4309), chemotactic transducer PctA: weak evidence
- glgE (PA2151), hypothetical protein: weak evidence
- PA1251, chemotaxis transducer: weak evidence
- cheY (PA1456), chemotaxis protein CheY: weak evidence
- PA4326, hypothetical protein: weak evidence
- PA1569, major facilitator superfamily transporter: weak evidence
- PA1568, hypothetical protein: weak evidence
- PA3429, epoxide hydrolase: weak evidence
- ruvB (PA0967), Holliday junction DNA helicase RuvB: weak evidence
- PA4616, C4-dicarboxylate-binding protein: weak evidence
- cyoC (PA1319), cytochrome o ubiquinol oxidase subunit III: weak evidence
- PA1567, hypothetical protein: weak evidence
- PA3422, hypothetical protein: weak evidence
- PA2855, hypothetical protein: weak evidence
- motA (PA4954), flagellar motor protein MotA: weak evidence
- motB (PA4953), flagellar motor protein MotB: weak evidence
- motC (PA1460), flagellar motor protein: weak evidence
- motD (PA1461), flagellar motor protein MotD: weak evidence
- PA0728, bacteriophage integrase: weak evidence
- PA1367, hypothetical protein: weak evidence
- PA2654, chemotaxis transducer: weak evidence
- PA2307, ABC transporter permease: weak evidence
- erpA (PA0665), iron-sulfur cluster insertion protein ErpA: weak evidence
- PA1607, hypothetical protein: weak evidence
- pprA (PA4293), two-component sensor PprA: weak evidence
- PA3024, carbohydrate kinase: weak evidence
- PA3025, FAD-dependent glycerol-3-phosphate dehydrogenase: weak evidence
- PA3026, hypothetical protein: weak evidence
- PA2158, alcohol dehydrogenase: weak evidence
- rocS1 (PA3946), two-component sensor: weak evidence
- PA4298, hypothetical protein: weak evidence
- PA4299, protein TadD: weak evidence
- PA2152, trehalose synthase: weak evidence
- PA1608, chemotaxis transducer: weak evidence
- PA2594, hypothetical protein: weak evidence
- PA2160, glycosyl hydrolase: weak evidence
- PA3515, hypothetical protein: weak evidence
- phnC1 (PA3314), ABC transporter ATP-binding protein: weak evidence
- tesA (PA2856), acyl-CoA thioesterase: weak evidence
- PA0722, hypothetical protein: weak evidence
- PA3866, pyocin protein: weak evidence
- glyA2 (PA2444), serine hydroxymethyltransferase: weak evidence
- PA2917, transcriptional regulator: weak evidence
- PA2916, hypothetical protein: weak evidence
- PA2599, hypothetical protein: weak evidence
- PA2598, hypothetical protein: weak evidence
- PA1211, hypothetical protein: weak evidence
- PA1089, hypothetical protein: weak evidence
- PA1213, hypothetical protein: weak evidence
- PA1212, major facilitator superfamily transporter: weak evidence
- PA1215, hypothetical protein: weak evidence
- fliS (PA1095), flagellar protein FliS: weak evidence
- PA1217, 2-isopropylmalate synthase: weak evidence
- cheR2 (PA0175), chemotaxis protein methyltransferase: weak evidence
- PA1090, hypothetical protein: weak evidence
- PA1218, hypothetical protein: weak evidence
- PA0721, hypothetical protein: weak evidence
- coaB (PA0723), coat protein B of bacteriophage Pf1: weak evidence
- PA4520, chemotaxis transducer: weak evidence
- bifA (PA4367), protein BifA: strong evidence
- PA3740, hypothetical protein: weak evidence
- fliL (PA1442), flagellar basal body protein FliL: strong evidence
- PA1913, hypothetical protein: weak evidence
- PA1353, hypothetical protein: weak evidence
- PA1354, hypothetical protein: weak evidence
- PA0982, hypothetical protein: weak evidence
- PA1510, hypothetical protein: weak evidence
- PA2670, hypothetical protein: weak evidence
- PA0701, transcriptional regulator: weak evidence
- PA1458, two-component sensor: weak evidence
- PA0883, acyl-CoA lyase subunit beta: weak evidence
- PA2652, methyl-accepting chemotaxis protein: weak evidence
- flgM (PA3351), protein FlgM: strong evidence
- flgL (PA1087), flagellar hook-associated protein FlgL: weak evidence

Targets with no stated sign (2):
- algU (PA0762), RNA polymerase sigma factor AlgU: weak evidence
- fliA (PA1455), flagellar biosynthesis sigma factor: weak evidence
